Pathway figure: Targeting cancer stem cell pathways for cancer therapy
Paper: Targeting cancer stem cell pathways for cancer therapy. Liqun Yang, et al. Signal Transduct Target Ther. 2020;5:8. PMC7005297, F3
Automatic matches of the figure's words to Homo sapiens gene names (unchecked): CD44, CD40, TNFRSF19, BMI1, FOXP3, GIT1, CCR7

Caption: NF-κB signaling pathway in cancer stem cells NF-κB proteins are involved in the dimerization of transcription factors, regulate gene expression, and affect various CSC biological processes, including inflammation, stress responses, growth, and development of CSCs. The main physiological function of NF-κB is the p50-p65 dimer. The active p50-p65 dimer is further activated by post-translational modification (phosphorylation, acetylation, or glycosylation) and transported into the nucleus, which induces the expression of target genes in combination with other transcription factors. Some proteins (CD44, CD146, TNFRSF19, Bmi-1, FOXP3, and SDF-1) and microRNAs (miR-221 and miR-222) directly regulate the NF-κB pathway. In addition, some proteins (PGE2, GIT-1 (G protein-coupled receptor kinase-interacting protein 1), C-C chemokine receptor 7 (CCR7), and TGF-β) and miR-491 indirectly affect the NF-κB pathway via the ERK and MAPK pathways in CSCs
